LiuR regulon
Shewanella putrefaciens CN-32, RegPrecise 3

Biological process: Branched-chain amino acid degradation
Regulator family: MerR
Regulator locus tag: Sputcn32_1720
Regulog: LiuR - Shewanellaceae
Regulator type: Transcription factor
Regulation mode: repressor
Size: 29 genes in 9 operons
Method: comparative genomics reconstruction; positions are relative to the first gene's start codon

Regulated operons:
Operon ldh
  Site: GCTTACGTTTACGTAAAG at -172 (score 6)
  ldh (Sputcn32_2238): leucine dehydrogenase
Operon gltB-gltD
  Site: GTTGACGTTAACGTAACG at -187 (score 5.8)
  gltB (Sputcn32_1136): glutamate synthase, large subunit
  gltD (Sputcn32_1135): glutamate synthase, small subunit
Operon aceB-Sputcn32_1239
  Site: GTTTACGTAAACGTAAAA at -456 (score 6)
  aceB (Sputcn32_1238): malate synthase A
  Sputcn32_1239: isocitrate lyase
Operon thrA-thrB-thrC
  Site: CGTTACGTTAACGTCAAC at -373 (score 5.8)
  thrA (Sputcn32_2735): aspartate kinase
  thrB (Sputcn32_2734): homoserine kinase
  thrC (Sputcn32_2733): threonine synthase
Operon liuR-liuA-liuB-liuC-liuD-liuE-liuF-liuG
  Site: CTTTACCTTTACGTAAAC at -59 (score 6)
  liuR (Sputcn32_1720): branched chain amino acid metabolism regulator, MerR family
  liuA (Sputcn32_1719): isovaleryl-CoA dehydrogenase
  liuB (Sputcn32_1718): 3-methylcrotonyl CoA carboxylase, beta subunit
  liuC (Sputcn32_1717): methylglutaconyl-CoA hydratase
  liuD (Sputcn32_1716): methylcrotonyl-CoA carboxylase, biotin-containing subunit
  liuE (Sputcn32_1715): hydroxymethylglutaryl-CoA lyase
  liuF (Sputcn32_1714): acetyl-CoA:acetoacetate-CoA transferase, beta subunit
  liuG (Sputcn32_1713): acetyl-CoA:acetoacetate-CoA transferase, alpha subunit
Operon ivdA-ivdB-ivdC-ivdD-ivdE-ivdF-ivdG
  Site: CTTTACGTTCGCGTAAAC at -104 (score 5.9)
  ivdA (Sputcn32_1397): 3-ketoacyl-CoA thiolase
  ivdB (Sputcn32_1398): methylmalonate-semialdehyde dehydrogenase
  ivdC (Sputcn32_1399): branched-chain acyl-CoA dehydrogenase
  ivdD (Sputcn32_1400): enoyl-CoA hydratase
  ivdE (Sputcn32_1401): 3-hydroxyisobutyryl-CoA hydrolase
  ivdF (Sputcn32_1402): 3-hydroxyisobutyrate dehydrogenase
  ivdG (Sputcn32_1403): 3-hydroxyacyl-CoA dehydrogenase
Operon tyrR
  Site: GTTTACGTTTGCGTAAAG at -121 (score 6)
  tyrR (Sputcn32_1388): aromatic amino acid biosynthesis/transport transciptional regulator
Operon etfB-etfA
  Site: ATTGACGTTAACGTCAAC at -98 (score 5.5)
  etfB (Sputcn32_2511): electron transfer flavoprotein, beta subunit
  etfA (Sputcn32_2510): electron transfer flavoprotein, alpha subunit
Operon bkdA1-bkdA2-bkdB
  Site: GTTTACGTTAACGTAATG at -90 (score 6.2)
  bkdA1 (Sputcn32_1885): 3-methyl-2-oxobutanoate dehydrogenase complex, E1 component, alpha subunit
  bkdA2 (Sputcn32_1886): 3-methyl-2-oxobutanoate dehydrogenase complex, E1 component, beta subuni
  bkdB (Sputcn32_1887): 3-methyl-2-oxobutanoate dehydrogenase complex, E2 component
